Pathway figure: This illustration depicts the intricate mechanisms by which PKM2 dysregulation contributes to neuroinflammation and Alzheimer's disease progression
Paper: Pyruvate kinase M2 in Alzheimer’s disease: from dysregulation to therapeutic inhibition. Esmaeel G Gojani, et al. Brain Commun. 2026;8(2). PMC13012006, F5
Text mining of the figure suggests these Homo sapiens genes: CASP1, EIF2AK2, NLRP3, NEK4, ATF4, GSDMD, SLC7A11, STAT3, IRF1, CCL5, IDO1, SEMA4D, YY1

Caption: This illustration depicts the intricate mechanisms by which PKM2 dysregulation contributes to neuroinflammation and Alzheimer's disease progression. PKM2-driven lactylation in microglia sustains glycolysis and enhances histone lactylation, establishing a detrimental feedback loop that exacerbates neuroinflammation and impairs Aβ clearance. This cycle is further modulated by the transcription factor YY1, which upregulates inflammatory genes in microglia. PKM2 also mediates NLRP3 inflammasome activation, with elevated lactate levels inducing H4K12 lactylation and upregulating genes involved in NLRP3 inflammasome activation, thereby worsening Aβ accumulation. The activation of ATF2 and EIF2AK2 by PKM2 facilitates inflammasome activation, further contributing to neuroinflammation. Additionally, PKM2 influences neuroinflammation through SREBP1 activation, leading to metabolic dysfunction, mitochondrial damage, and a consequent reduction in the phagocytic capacity of microglial cells. The activation of NF-κB and excessive pro-inflammatory cytokine release in microglia further links PKM2 to neuroinflammation. Overall, PKM2 dysregulation drives a complex network of metabolic and inflammatory pathways that accelerate Alzheimer's disease progression. HK, hexokinase; PFK, phosphofructokinase; GA3P, glyceraldehyde-3-phosphate; NAD, nicotinamide adenine dinucleotide (oxidized); NADH, nicotinamide adenine dinucleotide (reduced); PKM, pyruvate kinase M; ADP, adenosine diphosphate; ATP, adenosine triphosphate; LDH, lactate dehydrogenase; TCA, tricarboxylic acid cycle; YY1, Yin yang 1 transcription factor; STAT3, signal transducer and activator of transcription 3; CCL5, C-C motif chemokine ligand 5; IRF1, interferon regulatory factor 1; IDO1, indoleamine 2,3-dioxygenase 1; SEMA4D, semaphorin 4D; NEK4, NIMA-related kinase 4; GSDMD, gasdermin D; NLRP3, NLR family pyrin domain containing 3; NF-κB, nuclear factor kappa B; H4lac, histone H4 lactylation; H3lac, histone H3 lysine lactylation; ATF4, activating transcription factor 4; IKK, IκB kinase; IκB, inhibitor of NF-κB; IL-1β, interleukin-1 beta; EIF2AK2, eukaryotic translation initiation factor 2-alpha kinase 2; SREBP1, sterol regulatory element-binding protein 1
